Caption: Schematic view of FLT3 and FLT3-ITD signaling.Notes: FLT3 and FLT3-ITD receptors are expressed at the cell Mb. Their EC part is composed of five immunoglobulin-like domains that bind the FLT3-L. Their IC portion contains the TKD that supports the enzymatic activity of these receptors. FLT3 receptors are activated upon FLT3-L binding and, while remaining sensitive to FLT3-L, FLT3-ITD receptors are capable of activating downstream signaling pathways after FLT3-L-independent homodimerization. From the cell Mb receptors, several signaling pathways may be activated including the RAF/MEK/ERK and PI3K/AKT (the most studied). In contrast to FLT3 receptors, FLT3-ITD proteins may be found in the ER due to alteration of their glycosylation. Aberrant signaling from the ER activates STAT5 transcription factors that translocate into the nucleus (N) and subsequently activate a transcriptional program leading to the accumulation of oncogenic proteins such as Pim kinases, Bcl-xL, or CD1. Signaling pathway activation from both Mb and ER contribute to cell proliferation and survival as well as to a differentiation block that contributes to AML propagation.Abbreviations: Mb, membrane; EC, extracellular; FLT3-L, FLT3 ligand; IC, intracellular; TKD, tyrosine kinase domain; ER, endoplasmic reticulum; CD1, cyclin D1; AML, acute myeloid leukemia; Pim, proviral integration site.
Paper: FLT3 inhibitors: clinical potential in acute myeloid leukemia. Marie-Anne Hospital, et al. Onco Targets Ther. 2017;10:607-615. PMC5304990, Figure 1
Pathway figure: Schematic view of FLT3 and FLT3-ITD signaling.Notes: FLT3 and FLT3-ITD receptors are expressed at the cell Mb
